D-alanine biosynthesis in Aeromonas hydrophila subsp. hydrophila (strain ATCC 7966 / DSM 30187 / BCRC 13018 / CCUG 14551 / JCM 1027 / KCTC 2358 / NCIMB 9240 / NCTC 8049)

Class: Amino-acid biosynthesis

Sub-pathway: D-alanine from L-alanine
Step 1 of 1: Alanine racemase, gene alr-1 (AHA_1015), UniProt A0KH11, EC 5.1.1.1
  L-alanine = D-alanine [RHEA:20249]
  Cofactors: pyridoxal 5'-phosphate
  Function: Catalyzes the interconversion of L-alanine and D-alanine. Likely plays an important role in supplying D-alanine, which is an indispensable constituent in the biosynthesis of bacterial cell-wall peptidoglycan.
  Evidence for the pathway: by sequence model
